Reaction: 1,2-Diacyl-sn-glycerol (1,2-di-(11Z)-octadecenoyl, 18:1(11Z)/18:1(11Z)) (MNXM145577) + (9Z)-octadecenoyl-coa (MNXM728573) = CoA (MNXM727276) + Triacylglycerol (18:1(11Z)/18:1(11Z)/18:1(9Z)) (MNXM728163)
Not balanced or not checked.
Compounds:
- 1,2-Diacyl-sn-glycerol (1,2-di-(11Z)-octadecenoyl, 18:1(11Z)/18:1(11Z)) (MNXM145577; biggM:12dgr18111Z18111Z)
- (9Z)-octadecenoyl-coa (MNXM728573; biggM:ocdce9coa)
- CoA (MNXM727276; chebi:57287), C21H32N7O16P3S, charge -4, SMILES CC(C)(COP(=O)([O-])OP(=O)([O-])OC[C@H]1O[C@@H](N2C=NC3=C2N=CN=C3N)[C@H](O)[C@@H]1OP(=O)([O-])[O-])[C@@H](O)C(=O)NCCC(=O)NCCS
- Triacylglycerol (18:1(11Z)/18:1(11Z)/18:1(9Z)) (MNXM728163; biggM:tag18111Z18111Z1819Z)

The same reaction in each source database:
- BiGG: Coenzyme A + Triacylglycerol (18:1(11Z)/18:1(11Z)/18:1(9Z)) = 1,2-Diacyl-sn-glycerol (1,2-di-(11Z)-octadecenoyl, 18:1(11Z)/18:1(11Z)) + (9Z)-octadecenoyl-coa

Names: Acyl-CoA: diacylglycerol acyltransferase (18:1(9Z))

Source identifiers: BiGG ACOADAGAT18111Z18111Z1819Z
MetaNetX MNXR95341
